Reaction: NH3 + Oxaloacetate + 2-Oxoglutarate <-> 2 O2 + 5-(2'-Carboxyethyl)-4,6-dihydroxypicolinate (SABIO-RK)